MNXR149581: dTDP-6-deoxy-alpha-D-allose:5-O-beta-D-mycaminosyltylonolide 23-O-6-deoxy-beta-D-allosyltransferase

Reaction: dTDP + H(+) + demethyllactenocin = dTDP-6-deoxy-alpha-D-allose + 5-O-beta-D-mycaminosyltylonolide
Mass and charge balanced.
Compounds:
- dTDP (MNXM152; chebi:58369), C10H13N2O11P2, charge -3, SMILES CC1=CN([C@H]2C[C@H](O)[C@@H](COP(=O)([O-])OP(=O)([O-])[O-])O2)C(=O)NC1=O
- H(+) (MNXM1; mnx:PROTON), H, charge 1, SMILES [H+]
- demethyllactenocin (MNXM6235; chebi:76810), C37H62NO14, charge 1, SMILES CC[C@H]1OC(=O)C[C@@H](O)[C@H](C)[C@@H](O[C@@H]2O[C@H](C)[C@@H](O)[C@H]([NH+](C)C)[C@H]2O)[C@@H](CC=O)C[C@@H](C)C(=O)/C=C/C(C)=C/[C@@H]1CO[C@@H]1O[C@H](C)[C@@H](O)[C@@H](O)[C@H]1O
- dTDP-6-deoxy-alpha-D-allose (MNXM7335; chebi:74143), C16H24N2O15P2, charge -2, SMILES CC1=CN([C@H]2C[C@H](O)[C@@H](COP(=O)([O-])OP(=O)([O-])O[C@H]3O[C@H](C)[C@@H](O)[C@@H](O)[C@H]3O)O2)C(=O)NC1=O
- 5-O-beta-D-mycaminosyltylonolide (MNXM739498; chebi:76804), C31H52NO10, charge 1, SMILES CC[C@H]1OC(=O)C[C@@H](O)[C@H](C)[C@@H](O[C@@H]2O[C@H](C)[C@@H](O)[C@H]([NH+](C)C)[C@H]2O)[C@@H](CC=O)C[C@@H](C)C(=O)/C=C/C(C)=C/[C@@H]1CO
EC numbers: 2.4.1.317 (O-mycaminosyltylonolide 6-deoxyallosyltransferase)

The same reaction in each source database:
- KEGG R06451 (dTDP-6-deoxy-alpha-D-allose:5-O-beta-D-mycaminosyltylonolide 23-O-6-deoxy-beta-D-allosyltransferase): 5-O-beta-D-Mycaminosyltylonolide + dTDP-6-deoxy-D-allose <=> Demethyllactenocin + dTDP
- MetaCyc RXN-15059: 5-O-beta-mycaminosyltylonolide + dTDP-6-deoxy-alpha-D-allose => demethyllactenocin + dTDP + H+
- Rhea 15357: 5-O-beta-D-mycaminosyltylonolide + dTDP-6-deoxy-alpha-D-allose = demethyllactenocin + dTDP + H(+)
- ModelSEED rxn04312 (R06451; dTDP-6-deoxy-alpha-D-allose:5-O-beta-D-mycaminosyltylonolide 23-O-6-deoxy-alpha-D-allosyltransferase): dTDP-6-deoxy-D-allose + 5-O-beta-D-Mycaminosyltylonolide = dTDP + Demethyllactenocin
